Curated chemical-gene interactions, Comparative Toxicogenomics Database
Organism: Homo sapiens

The compound results in decreased secretion of protein:
- FGF2, VEGFA (PMID 16351512)

Interactions in context:
- the compound inhibits the reaction [1,3-dichloro-2-propanol results in increased expression of FASN mRNA] (PMID 29305303)
- the compound inhibits the reaction [1,3-dichloro-2-propanol results in increased expression of FASN protein] (PMID 29305303)
- the compound promotes the reaction [FGF2 protein results in increased expression of TP53 protein] (PMID 16351512)
- the compound inhibits the reaction [1,3-dichloro-2-propanol results in increased expression of HMGCR mRNA] (PMID 29305303)
- the compound inhibits the reaction [1,3-dichloro-2-propanol results in increased expression of HMGCR protein] (PMID 29305303)
- the compound inhibits the reaction [1,3-dichloro-2-propanol results in increased expression of SREBF1 mRNA] (PMID 29305303)
- the compound inhibits the reaction [1,3-dichloro-2-propanol results in increased expression of SREBF1 protein] (PMID 29305303)
- the compound inhibits the reaction [1,3-dichloro-2-propanol results in increased expression of SREBF2 mRNA] (PMID 29305303)
- the compound inhibits the reaction [1,3-dichloro-2-propanol results in increased expression of SREBF2 protein] (PMID 29305303)

Effects on cell and tissue processes:
- the compound inhibits the reaction [1,3-dichloro-2-propanol results in decreased cAMP biosynthetic process], in Hep G2 Cells (PMID 29305303)
- the compound inhibits the reaction [1,3-dichloro-2-propanol results in increased cellular lipid biosynthetic process], in Hep G2 Cells (PMID 29305303)
- the compound inhibits the reaction [1,3-dichloro-2-propanol results in increased cholesterol biosynthetic process], in Hep G2 Cells (PMID 29305303)
- the compound inhibits the reaction [1,3-dichloro-2-propanol results in increased lipid droplet formation], in Hep G2 Cells (PMID 29305303)
- the compound inhibits the reaction [1,3-dichloro-2-propanol results in increased triglyceride biosynthetic process], in Hep G2 Cells (PMID 29305303)

Compound: alliin (MeSH C006453)
